Aff3 (MGI:MGI:106927)
GO-CAM causal activity model. Organism: Mus musculus.

Annotated activities:
- Aff3 has DNA-binding transcription factor activity [PMID 11923441]
- Aff3 acts causally upstream of or within DNA-templated transcription [PMID 11923441]